UDP-3-O-acylglucosamine N-acyltransferase (gene LPXD, UniProt B4RBY4, HMDBP13823)

Organism: Phenylobacterium zucineum HLK1
EC: 2.3.1.191
Specific function: Catalyzes the N-acylation of UDP-3-O-acylglucosamine using 3-hydroxyacyl-ACP as the acyl donor. Is involved in the biosynthesis of lipid A, a phosphorylated glycolipid that anchors the lipopolysaccharide to the outer membrane of the cell.
Domains: Hexapep; (PF00132), LpxD (PF04613)

Associated metabolites
Lipopolysaccharide

Pathways
Lipopolysaccharide biosynthesis (map00540); LPS lipid A biosynthesis

Gene Ontology
Biological process: lipid A biosynthetic process
Molecular function: N-acyltransferase activity

References
PMID 18700039